# Transferred to 4.6.1.23
EC 3.1.27.10
Class: Hydrolases > Acting on ester bonds > Endoribonucleases producing 3'-phosphomonoesters

Comment:
Transferred entry: rRNA endonuclease. Now EC 4.6.1.23, ribotoxin, since the primary reaction is that of a lyase.

History:
EC 3.1.27.10 created 1992, deleted 2019
